# MICA-KLRK1-HCST complex

Organism: Homo sapiens

## Subunits
Hematopoietic cell signal transducer (HCST, UniProt Q9UBK5). Transmembrane adapter protein which associates with NKG2D to form an activation receptor NKG2D-HCST in lymphoid and myeloid cells; this receptor plays a major role in triggering cytotoxicity against target cells expressing cell surface ligands such as MHC class I chain-related MICA and MICB, and UL16-binding proteins (ULBPs); these ligands are up-regulated by stress conditions and pathological state such as viral infection and tumor transformation. Functions as docking site for PI3-kinase PIK3R1 and GRB2. Interaction of ULBPs with NKG2D-DAP10 triggers calcium mobilization and activation of the PIK3R1, MAP2K/ERK, and JAK2/STAT5 signaling pathways. Both PIK3R1 and GRB2 are required for full NKG2D-HCST-mediated activation and ultimate killing of target cells. In NK cells, NKG2D-HCST signaling directly induces cytotoxicity and enhances cytokine production initiated via DAP12/TYROBP-associated receptors. In T cells, it provides primarily costimulation for TCR-induced signals. NKG2D-HCST receptor plays a role in immune surveillance against tumors and is required for cytolysis of tumors cells; indeed, melanoma cells that do not express NKG2D ligands escape from immune surveillance mediated by NK cells
NKG2-D type II integral membrane protein (KLRK1, UniProt P26718). Function as an activating and costimulatory receptor involved in immunosurveillance upon binding to various cellular stress-inducible ligands displayed at the surface of autologous tumor cells and virus-infected cells. Provides both stimulatory and costimulatory innate immune responses on activated killer (NK) cells, leading to cytotoxic activity. Acts as a costimulatory receptor for T-cell receptor (TCR) in CD8(+) T-cell-mediated adaptive immune responses by amplifying T-cell activation. Stimulates perforin-mediated elimination of ligand-expressing tumor cells. Signaling involves calcium influx, culminating in the expression of TNF-alpha. Participates in NK cell-mediated bone marrow graft rejection. May play a regulatory role in differentiation and survival of NK cells. Binds to ligands belonging to various subfamilies of MHC class I-related glycoproteins including MICA, MICB, RAET1E, RAET1G, ULBP1, ULBP2, ULBP3 (ULBP2>ULBP1>ULBP3) and ULBP4.
MHC class I polypeptide-related sequence A (MICA, UniProt Q29983). Seems to have no role in antigen presentation. Acts as a stress-induced self-antigen that is recognized by gamma delta T-cells. Ligand for the KLRK1/NKG2D receptor. Binding to KLRK1 leads to cell lysis.